Curated model of A. baumannii AB0057 (BioModels MODEL2406250011): Exchange/demand reaction
Organism: Acinetobacter baumannii AB0057
176 reactions and 107 genes.

1. DM atp c (DM_atp_c_)
   ATP + H2O => ADP + H+ + phosphate  (cytoplasm)

2. DNA replication (dreplication)
   => DNA replication  (cytoplasm)
   Genes: g.1744.peg.3397 and g.1744.peg.3085 and g.1744.peg.1129 and g.1744.peg.2408 and unknown genes and g.1744.peg.1236 and g.1744.peg.3268 and g.1744.peg.1891 and g.1744.peg.3280 and (g.1744.peg.3525 or g.1744.peg.1000) and g.1744.peg.2113 and unknown genes and g.1744.peg.3551 and g.1744.peg.845 and (g.1744.peg.1574 or g.1744.peg.3473) and unknown gene and g.1744.peg.3001 and g.1744.peg.945 and unknown gene and g.1744.peg.1152 and (g.1744.peg.2263 or g.1744.peg.3210)

3. Protein biosynthesis (pbiosynthesis)
   => Protein biosynthesis  (cytoplasm)
   Genes: g.1744.peg.2582 and g.1744.peg.3049 and g.1744.peg.3665 and g.1744.peg.2934 and g.1744.peg.2460 and g.1744.peg.2129 and (g.1744.peg.1592 or g.1744.peg.3425) and g.1744.peg.2569 and g.1744.peg.2940 and g.1744.peg.2711 and g.1744.peg.2810 and g.1744.peg.529 and unknown gene and g.1744.peg.3604 and g.1744.peg.2470 and g.1744.peg.2958 and g.1744.peg.3079 and g.1744.peg.2295 and g.1744.peg.2353 and g.1744.peg.3052 and g.1744.peg.2831 and g.1744.peg.2228 and g.1744.peg.1603 and g.1744.peg.2081 and g.1744.peg.2426 and g.1744.peg.2517 and g.1744.peg.2134 and g.1744.peg.2594 and g.1744.peg.3401 and g.1744.peg.3088 and g.1744.peg.3264 and g.1744.peg.975 and g.1744.peg.2194 and g.1744.peg.2418 and g.1744.peg.2847 and g.1744.peg.2037 and g.1744.peg.2258 and g.1744.peg.3493 and g.1744.peg.2294 and g.1744.peg.2063 and g.1744.peg.2005 and g.1744.peg.2314 and g.1744.peg.2976 and g.1744.peg.2722 and g.1744.peg.2792 and g.1744.peg.2695 and g.1744.peg.1742 and g.1744.peg.882 and g.1744.peg.2311 and g.1744.peg.3700 and g.1744.peg.2853 and g.1744.peg.133 and g.1744.peg.2148 and g.1744.peg.3282 and g.1744.peg.2704 and g.1744.peg.2266 and g.1744.peg.2848 and g.1744.peg.120 and g.1744.peg.2495 and unknown gene and g.1744.peg.3427 and g.1744.peg.2906 and g.1744.peg.3567 and g.1744.peg.3464 and g.1744.peg.1588 and g.1744.peg.2666 and g.1744.peg.285 and g.1744.peg.3532 and g.1744.peg.2346 and g.1744.peg.3388 and g.1744.peg.3089 and g.1744.peg.1879 and g.1744.peg.1056 and g.1744.peg.2550 and g.1744.peg.2365 and g.1744.peg.2667 and g.1744.peg.2222

4. RNA transcription (rtranscription)
   => RNA transcription  (cytoplasm)
   Genes: unknown gene and g.1744.peg.2603 and g.1744.peg.3691 and g.1744.peg.2184 and g.1744.peg.2453 and g.1744.peg.2709 and g.1744.peg.2818 and unknown gene and g.1744.peg.1764 and g.1744.peg.2786 and g.1744.peg.2455 and g.1744.peg.2962 and g.1744.peg.2511

Boundary reactions, cytoplasm, leaves the system: 5-Methylthio-D-ribose; L-homocysteine.

Boundary reactions, cytoplasm, both ways: 4,5-dihydroxy-2,3-pentanedione; Produced biomass.

Boundary reactions, extracellular, leaves the system: 1,2-Diacyl-sn-glycerol (dioctadecanoyl, n-C18:0); 2-Demethylmenaquinone 8; 2-Hydroxyphenylacetate; 2-Oxobutanoate; L-dopa; 3-methyl-2-oxopentanoate; 4-Aminobutanoate; 4-Aminobenzoate; (4-hydroxyphenyl)acetaldehyde; 4-hydroxyphenylacetate; 5-hydroxy-L-tryptophan; Malonate; L-cysteate(1-); L-kynurenine; acetate; acetoacetate; acetaldehyde; N-acetyl-D-glucosamine; Adenosine; D-alanine; L-alanine; L-alanyl-L-aspartate; L-alanyl-L-glutamine; L-alanyl-L-glutamate; L-alanylglycine; L-alanyl-L-histidine; L-alanyl-L-leucine; L-alanyl-L-threonine; Allantoin; Arbutin; L-argininium(1+); L-asparagine; L-aspartate(1-); (R)-3-hydroxybutyrate; butyrate; butanesulfonate; Cadmium; L-cysteinylglycine; Choline; chorismate; carbon dioxide; cytosine; Cyanate; L-cysteine; Cytidine; 2-deoxyadenosine; dopaminium(1+); etha; ethanesulfonate; ethanol; Ferrichrome; Formate; Fumarate; D-Galactarate; D-Galactonate; galactitol; D-Glucosamine; glycolaldehyde; D-glucose; D-glucarate(2-); L-glutamine; L-glutamate(1-); Glycine; Glycyl-L-aspartate; glycine betaine; Glycerol; glycolate; Gly-Cys; Glycyl-L-glutamine; Glycyl-L-glutamate; Glycylleucine; Glycyl-L-methionine; Glycylphenylalanine; Glycylproline; Glycyl-L-tyrosine; Reduced glutathione; Guanine; proton; Water; Hydrogen sulfide; Hexadecanoate (n-C16:0); hexanesulfonate; Hg2+; L-histidine; histamium; Hypoxanthine; L-isoleucine; indole-3-acetate; Inosine; Isethionic acid; (R)-lactate; (S)-lactate; L-leucine; L-lysinium(1+); (S)-malate(2-); Maltose; D-Mannose; D-Methionine; L-methionine; L-methionyl-L-alanine; L-methionine-R-sulfoxide; L-Methionine Sulfoxide; D-Mannitol; 3-(n-Morpholino)Propanesulfonic Acid; methanesulfonate; Sodium; Nicotinate; Ammonium; Nitrite; Nitrate; O2; octadecanoate (n-C18:0); octadecenoate (n-C18:1); Ornithine; phenylacetate; Lead; L-phenylalanine; keto-phenylpyruvate; propionate; Diphosphate; L-proline; Pyridoxamine; Pyridoxal; Pyridoxine; Ubiquinone-8; Salicin; D-glucitol; D-serine; L-serine; serotonin(1+); Succinate; Sucrose; sulfoacetate; Taurine; L-threonine; Thymidine; Trehalose; L-tryptophan; tryptaminium; thiosulfate(2-); tetradecanoate (n-C14:0); tyraminium; L-tyrosine; uracil; Uridine; L-valine; Xanthine.

Boundary reactions, extracellular, both ways: meso-2,6-Diaminoheptanedioate; calcium(2+); Chloride; Co2+; Cu2+; Fe2+; Fe3+; D-Fructose; Glycyl-L-asparagine; potassium; magnesium; Mn2+; Menaquinone 8; Nicotinamide; Protoheme; hydrogenphosphate; Siroheme; sulfate; Spermidine; Thiamin; Zinc.